Biosynthesis of leptochelin A, leptochelin B, leptochelin C in Leptothoe sp. ISB3NOV94-8A

Organism: Leptothoe sp. ISB3NOV94-8A (NCBI taxon 3102775)
Biosynthetic class: NRPS, Type I; PKS, Type I
Locus: JAXSQW010000004.1, positions 192653-265271. Evidence linking the locus to the compound: Homology-based prediction [doi:10.1021/jacs.4c05399]; Correlation of genomic and metabolomic data [doi:10.1021/jacs.4c05399]
Annotation: completeness complete, quality medium.

Compounds
- leptochelin A: structure evidence: NMR [doi:10.1021/jacs.4c05399]; MS/MS [doi:10.1021/jacs.4c05399]; Chemical derivatisation [doi:10.1021/jacs.4c05399]
- leptochelin B: structure evidence: NMR [doi:10.1021/jacs.4c05399]; MS/MS [doi:10.1021/jacs.4c05399]; Chemical derivatisation [doi:10.1021/jacs.4c05399]
- leptochelin C: structure evidence: NMR [doi:10.1021/jacs.4c05399]; MS/MS [doi:10.1021/jacs.4c05399]; Chemical derivatisation [doi:10.1021/jacs.4c05399]

Enzyme order: SPB21_34395->SPB21_34400->SPB21_34405->SPB21_34410->SPB21_34415->SPB21_34430 => leptochelin A; leptochelin B; leptochelin C [doi:10.1021/jacs.4c05399]

References: doi:10.1021/jacs.4c05399